Relations of Homo sapiens ALDH9A1 in Comparative Toxicogenomics Database, through Pathway Commons
Pathway Commons computed the links between genes from records about chemicals. Many just mean that two genes share a chemical or a treatment in the cited papers.

ALDH9A1 catalyses a step that follows the step catalysed by ADH1B [PMID 2296157, 6487654, 9823300, 11762128, 12071861, 12592711 and 4 more]; ADH1C [PMID 2296157, 6487654, 9823300, 11762128, 12071861, 12592711 and 4 more]; ADH4 [PMID 2296157, 6487654, 9823300, 11762128, 12071861, 12592711 and 4 more]; ALDH2 [PMID 10940605, 18940187]; CGA [PMID 18940187, 22285649]; CYP2E1 [PMID 10620320, 12616643, 17084996, 17084997, 18845238, 18940187].
ALDH9A1 controls consumption of 4-aminobutanal [PMID 8645224]; acetaldehyde [PMID 12616643, 18940187].
ALDH9A1 has its expression controlled by FGF2 [PMID 37664457].
ALDH9A1 has its state changed by AQP7 [PMID 11972053, 32406909]; AQP9 [PMID 11972053, 19341753, 32406909]; AS3MT [PMID 28537708, 32406909]; CTSL [PMID 23968587, 32406909]; GSTO1 [PMID 16930657, 32406909]; PNP [PMID 12928150, 19248796, 32406909]; SLCO1B1 [PMID 16479312, 32406909].
ALDH9A1 is affected by 17beta-hydroxy-17-methylestra-4,9,11-trien-3-one [PMID 17152098]; 4,4'-sulfonyldiphenol [PMID 34186270]; Bisphenol B [PMID 34186270]; Lactic Acid [PMID 30851411]; N(alpha)-methyl-L-tryptophan [PMID 31054353]; Resveratrol [PMID 23557933, 26667767]; all-trans-retinoic acid [PMID 33167477]; arecoline [PMID 17682004]; arsenite(3-) [PMID 32406909]; benzo[a]pyrene [PMID 24464499]; bisphenol A [PMID 34186270, 37567409]; bisphenol F [PMID 31601247, 34186270]; cadmium atom [PMID 35301059]; cadmium dichloride [PMID 24527689]; cannabidiol [PMID 34122009]; cisplatin [PMID 27594783]; copper(II) sulfate [PMID 19549813]; cyclosporin A [PMID 20106945]; doxorubicin [PMID 29803840]; fenpyroximate [PMID 33512557]; fulvestrant [PMID 31601247]; hydralazine [PMID 17183730]; isobutanol [PMID 29432896]; ivermectin [PMID 32959892]; lead(0) [PMID 19921347].
ALDH9A1 is affected by lipopolysaccharide [PMID 26667767]; paclitaxel [PMID 15907983]; paracetamol [PMID 29067470]; perfluorooctanoic acid [PMID 26879310]; phenobarbital [PMID 28541575]; picoxystrobin [PMID 33512557]; rotenone [PMID 33512557]; sunitinib [PMID 31533062]; valproic acid [PMID 17183730, 17292431, 23179753, 25979313, 27188386].
ALDH9A1 is in a complex with G3BP1.